1-(5-fluoropentyl)-3-(1-naphthoyl)indole
organism not stated, Comparative Toxicogenomics Database, MeSH C582337

1-(5-fluoropentyl)-3-(1-naphthoyl)indole results in increased activity of protein:
- CNR1, CNR2 (PMID 30280499)
